Control of ABA Signaling and Crosstalk with Other Hormones by the Selective Degradation of Pathway Components
Control of ABA Signaling and Crosstalk with Other Hormones by the Selective Degradation of Pathway Components. Agnieszka Sirko, et al. Int J Mol Sci. 2021 May;22(9):4638. PMC8125534, F3

The network of E3 ligases and their targets involved in ABA signaling. E3 ligases are shown in orange, and their targets in ABA signaling pathway are colored according to target protein function (receptors in gray, PP2C phosphatases in green, transcription factors in blue, and other related components in terracotta). Different groups of target proteins are also shaded and labeled. Activation is shown by arrows, and inhibition by T-shaped bars. Black lines show interactions between proteins, while blue lines denote transcriptional control. The references are provided in .

Text mining of the figure suggests these Homo sapiens genes: ABI1, COP1
